Kinetic measurements of one enzymatic reaction
Saccharomyces cerevisiae: anthranilate phosphoribosyltransferase (EC 2.4.2.18), TRP4 (P07285). Source: Purification and characterization of yeast anthranilate phosphoribosyltransferase (PMID 2651124).
  reverse direction; cofactor Mg2+; rate law Michaelis-Menten; recombinant; 25 °C; Km(Mg2+) 1.56e-06 M, Vmax 6.833e-09 M s^-1, concentration(Mg2+) 0 to 2e-05 M
  reverse direction; rate law Sequential; recombinant; 25 °C; kcat 2.9 ± 0.5 s^-1, Km(5-Phospho-alpha-D-ribose 1-diphosphate) 2.24e-05 ± 2.6e-06 M, Km(Anthranilate) 1.6e-06 ± 5e-07 M, Ki(Anthranilate) 5e-07 M, concentration(5-Phospho-alpha-D-ribose 1-diphosphate) 0 to 0.00016 M, concentration(Anthranilate) 4e-07 to 1.04e-05 M, Vmax 5.333e-09 M s^-1
  reverse direction; rate law Sequential; recombinant; 25 °C; concentration(Anthranilate) 8e-07 to 1.6e-05 M, kcat 2.9 ± 0.5 s^-1, Ki(5-Phospho-alpha-D-ribose 1-diphosphate) 6.9e-06 M, concentration(5-Phospho-alpha-D-ribose 1-diphosphate) 1e-05 to 0.00016 M, Km(5-Phospho-alpha-D-ribose 1-diphosphate) 2.24e-05 ± 2.6e-06 M, Km(Anthranilate) 1.6e-06 ± 5e-07 M
Sulfolobus solfataricus: anthranilate phosphoribosyltransferase (EC 2.4.2.18).
  reverse direction; rate law Sequential Bi Bi; recombinant; pH 7.5, 60 °C; Km(Anthranilate) 4e-08 M, Km(5-Phospho-alpha-D-ribose 1-diphosphate) 0.00016 M, kcat 4.2 s^-1, concentration(Mg2+) 5e-05 M
  reverse direction; rate law Sequential Bi Bi; recombinant; pH 7.5, 60 °C; Km(Anthranilate) 7e-08 M, concentration(Mg2+) 0.002 M, Km(5-Phospho-alpha-D-ribose 1-diphosphate) 0.0043 M, kcat 1.1 s^-1

Reaction: Diphosphate + N-(5-Phospho-D-ribosyl)anthranilate <-> 5-Phospho-alpha-D-ribose 1-diphosphate + Anthranilate (SABIO-RK)
Pathways: Biosynthesis of amino acids; Biosynthesis of secondary metabolites; Metabolic pathways; Phenylalanine, tyrosine and tryptophan biosynthesis
KEGG Reaction: R01073
MetaNetX Reaction: MNXR95842
Rhea Reaction: 11770
MetaCyc Reaction: PRTRANS-RXN